Reaction: Phosphatidylinositol-3,4,5-trisphosphate (Homo sapiens) + H(+) + ADP = Phosphatidylinositol 4,5-bisphosphate (Homo sapiens) + ATP
Mass and charge balanced.

The same reaction in each source database:
- BiGG: ADP C10H12N5O10P2 + H+ + Phosphatidylinositol-3,4,5-trisphosphate (Homo sapiens) = ATP C10H12N5O13P3 + Phosphatidylinositol 4,5-bisphosphate (Homo sapiens)

Names: Phosphatidylinositol 4,5-bisphosphate 3-kinase; Phosphatidylinositol 4,5-bisphosphate 3-kinase, nuclear

Source identifiers: BiGG PI45P3K, BiGG PI45P3Kn
MetaNetX MNXR189804
